Relations of Homo sapiens LINC01088 in Comparative Toxicogenomics Database, through Pathway Commons
This database curates links between chemicals and genes. Its gene-to-gene pairs are inferred by rule, often only because both genes are linked to the same chemical, so the cited papers may not show a direct effect.

LINC01088 has its expression controlled by NOG [PMID 27188386].
LINC01088 is affected by 4,4'-sulfonyldiphenol [PMID 31601247]; O-methyleugenol [PMID 32234424]; aflatoxin B1 [PMID 32234424]; dorsomorphin [PMID 27188386]; fulvestrant [PMID 31601247]; mercury dibromide [PMID 27188386]; methotrexate [PMID 24449571]; methylmercury chloride [PMID 28001369]; phenylmercury acetate [PMID 26272509, 27188386]; valproic acid [PMID 26272509, 27188386, 28001369]; vorinostat [PMID 27188386].